Alpha-Pinene metabolism pathway in human
Human exposure to green spaces and monoterpenes: discovery and use of α-pinene metabolites as biomarkers. Zhengzhi Xie, et al. Environ Int. 2025 Aug;202(NA). PMC12477777, F1

α-Pinene metabolism pathway in human. Only detected metabolites (with aPM numbers, see Table 1) and their intermediate products are shown in the figure. The structures in black are metabolites previously reported in human urine or their predicted glucuronides. The structure in gray are metabolites detected via untargeted analysis. Structures of aPM7 and aPM8 were tentatively assigned, and others were assigned. While the structures of aPM2b and aPM2c have been confirmed through comparison with synthesized standards, further experimental evidence is needed to confirm other structures, especially those detected via untargeted analysis. Abbreviations: Glucuronic acid (GlcA); epoxide hydrolase (EH); oxidation (Ox); reduction (Red); UDP-glucuronosyl transferase (UGT); cytochromes P450 (CYP); The abbreviations for names of the metabolites can be found at Tables S3 and S4
